LEFTY2 (Homo sapiens): relations recorded in Comparative Toxicogenomics Database
Gene-to-gene relations here were derived automatically, often by joining two papers through a shared chemical. They need not mean that one gene acts on the other.

LEFTY2 has its state changed by CXCL8 [PMID 25435355, 28238931]; HSPA1A [PMID 25435355, 31730894].
LEFTY2 is affected by 17beta-estradiol [PMID 20660070]; 5-fluorouracil [PMID 24737281]; CGP 52608 [PMID 28238834]; Manganese [PMID 17175027]; Resveratrol [PMID 19371625, 23557933]; aristolochic acid A [PMID 33212167]; benzo[a]pyrene [PMID 25435355]; bisphenol A [PMID 19371625, 25181051, 31601247, 34947998]; cyclosporin A [PMID 33631201]; dioxygen [PMID 24236059]; doxorubicin [PMID 30031762]; ethanol [PMID 23378141]; genistein [PMID 19371625]; lipopolysaccharide; manganese(II) chloride [PMID 17175027]; medroxyprogesterone acetate [PMID 20843944]; progesterone [PMID 20660070]; triclosan [PMID 20507366, 30510588]; valproic acid [PMID 29154799]; zearalenone [PMID 19371625].
LEFTY2 is in a complex with RORA.